Chorismate synthase (gene AROC, UniProt Q6G0D7, HMDBP12863); also called CS, 5-enolpyruvylshikimate-3-phosphate phospholyase

Organism: Bartonella quintana str. Toulouse
EC: 4.2.3.5
Specific function: Catalyzes the anti-1,4-elimination of the C-3 phosphate and the C-6 proR hydrogen from 5-enolpyruvylshikimate-3-phosphate (EPSP) to yield chorismate, which is the branch point compound that serves as the starting substrate for the three terminal pathways of aromatic amino acid biosynthesis. This reaction introduces a second double bond into the aromatic ring system.
Domains: Chorismate_synt (PF01264)

Associated metabolites:
D-Erythrose

Pathways:
Biosynthesis of amino acids (map01230); Biosynthesis of secondary metabolites (map01110); chorismate biosynthesis; Phenylalanine, tyrosine and tryptophan biosynthesis (map00400)

Gene Ontology:
Biological process: cellular amino acid biosynthetic process; aromatic amino acid family biosynthetic process; chorismate biosynthetic process
Molecular function: chorismate synthase activity

References:
PMID 15210978